Molecular mechanism by which Lactobacillus spp. regulate the core fucosylation of epithelial cellsthrough the Wnt pathway
Lactobacillus spp. create a protective micro-ecological environment through regulating the core fucosylation of vaginal epithelial cells against cervical cancer. Qingjie Fan, et al. Cell Death Dis. 2021 Dec;12(12):1094. PMC8604912, F7

Lactobacillus iners can secrete lactate to increase the level of core fucosylation of epithelial cells by activating the Wnt pathway, which inhibits the proliferation and migration of cervical cancer cells.

Possible Homo sapiens genes, matched automatically to the figure's text: CTNNB1, FUT8, WNT3
